A glycan

Properties
- Mass: 1276.2
- Composition: (GlcNAc)3 (Man)4

This glycan is (GlcNAc)3 (Man)4.
KEGG glycan G06019

Cross-references
- CCSD
- GlyTouCan: G41605VJ
- JCGGDB: JCGG-STR012108
